Relations of Homo sapiens MYH14 in Comparative Toxicogenomics Database, through Pathway Commons
Gene-to-gene relations here were derived automatically, often by joining two papers through a shared chemical. They need not mean that one gene acts on the other.

MYH14 has its expression controlled by ESR1 [PMID 20884965]; TGFB1 [PMID 30165855].
MYH14 has its state changed by AQP7 [PMID 11972053, 32406909]; AQP9 [PMID 11972053, 19341753, 32406909]; AS3MT [PMID 28537708, 32406909]; CTSL [PMID 23968587, 32406909]; GSTO1 [PMID 16930657, 32406909]; PNP [PMID 12928150, 19248796, 32406909]; SLCO1B1 [PMID 16479312, 32406909].
MYH14 is affected by 17beta-estradiol [PMID 30165855]; 4,4'-sulfonyldiphenol [PMID 31601247, 34186270]; Aflatoxin B2 alpha [PMID 30157460]; Arsenic [PMID 19818359, 25304211]; Bisphenol B [PMID 34186270]; CGP 52608 [PMID 28238834]; FR900359 [PMID 37730182]; N(alpha)-methyl-L-tryptophan [PMID 31054353]; Nor-9-carboxy-delta9-THC [PMID 30521419]; Resveratrol [PMID 19167446, 23557933]; Zinc deficiency [PMID 18356318]; aflatoxin B1 [PMID 20106945]; arsenite(3-) [PMID 32406909]; benzo[a]pyrene [PMID 27901495, 32234424]; bisphenol A [PMID 31601247, 34186270]; bisphenol F [PMID 34186270]; cadmium atom [PMID 24376830]; calcitriol [PMID 26485663]; coumestrol [PMID 19167446]; dicrotophos [PMID 28302478]; doxorubicin [PMID 29803840]; fulvestrant [PMID 31601247]; genistein [PMID 20884965]; paracetamol [PMID 29067470]; prothioconazole [PMID 35048155].
MYH14 is affected by ribonucleotide; sodium arsenite [PMID 28589171]; valproic acid [PMID 17292431, 21427059, 23179753, 25979313].
MYH14 is in a complex with G3BP1; RORA.